Atxn1l (MGI:MGI:3694797)
Organism: Mus musculus
Type: Gene Ontology causal activity model

Annotated activities:
- Atxn1l has POZ domain binding; input Abtb3 [physical interaction: PMID 37261953]
- Atxn1l acts causally upstream of or within negative regulation of transcription by RNA polymerase II [genetic interaction: PMID 20628574]
- Atxn1l acts causally upstream of or within extracellular matrix organization (occurs in lung alveolus) [mutant phenotype: PMID 22014525]
- Atxn1l acts causally upstream of or within positive regulation of hematopoietic stem cell proliferation [mutant phenotype: PMID 23555280]
- Atxn1l acts causally upstream of or within negative regulation of transcription by RNA polymerase II (occurs in lung) [genetic interaction: PMID 22014525]
- Atxn1l acts causally upstream of or within lung alveolus development [mutant phenotype: PMID 22014525]
- Atxn1l has protein binding; input Cic; occurs in cerebellum [physical interaction: PMID 20628574]